Category: Atrial fibrillation
Organism: Homo sapiens
Source: UniProt keyword, keyword

Members (16):
1. ABCC9, GJA5, KCNA5, KCNE2, KCNJ2, KCNQ1, MYL4, NPPA, NUP155, SCN1B, SCN2B, SCN3B, SCN4B, SCN5A, TBX5, ZFHX3